Target: CDC6
Organism: Homo sapiens
Identifier: Q99741
Protein name: DNA replication factor CDC6

Regulation collected from pathway and interaction resources:
1. CDK2 (Cyclin-dependent kinase 2) inhibits (majority of sources) or activates CDC6 [ACSN, BEL-Large-Corpus, ELM, HINT, HPRD, HPRD-phos, NetworKIN, PhosphoPoint, PhosphoSite, REACH, RLIMS-P, SIGNOR, Sparser, Wang, iPTMnet, phosphoELM; PMID 15279786, 17102137, 17116885, 17296725, 17303408, 17582221, 17660363, 18590585, 19793801, 7575488, 16707497, 10339564, 18691976, 20068231, 9889196, 17570479, 14749377, 16153703, 19343071, 23129444, 24216307, 27207654, 15212693, 18053699, 23479742, 29636547, 29760377, 30241373]
2. PPP2R3A (Serine/threonine-protein phosphatase 2A regulatory subunit B'' subunit alpha) acts on CDC6 [ACSN, HINT, HPRD, MPPI, SPIKE; PMID 10921877, 12370081, 16885030, 16916641, 17102137, 17116885, 17296725, 17582221, 19793801, 19890961, 21159657, 21376459, 10629059, 18397887, 16713569]
3. PPP2R3B (Serine/threonine-protein phosphatase 2A regulatory subunit B'' subunit beta) acts on CDC6 [ACSN, HPRD, Lit-BM-17, MPPI; PMID 10921877, 12370081, 16885030, 16916641, 17102137, 17116885, 17296725, 17582221, 19793801, 19890961, 21159657, 21376459, 10629059]
4. CDK1 (Cyclin-dependent kinase 1) acts on CDC6 [ACSN, HINT; PMID 15279786, 17102137, 17116885, 17296725, 17303408, 17582221, 17660363, 18590585, 19793801, 7575488, 10339564, 21041660]
5. CCNA1 (Cyclin-A1) inhibits CDC6 [ACSN, Wang; PMID 15279786, 17102137, 17116885, 17296725, 17303408, 17582221, 17660363, 18590585, 19793801, 7575488]
6. CCNE1 (G1/S-specific cyclin-E1) acts on CDC6 [ACSN; PMID 15279786, 17102137, 17116885, 17296725, 17303408, 17582221, 17660363, 18590585, 19793801, 7575488]
7. CCNA2 (Cyclin-A2) inhibits CDC6 [HINT, HPRD, LMPID, Wang; PMID 10339564, 16707497, 9566895, 9889196]
8. E2F3 (Transcription factor E2F3) activates CDC6 [ACSN, SPIKE, Wang; PMID 10733529, 10766737, 18319725]
9. CCNA2+CDK2 complex inhibits (majority of sources) or activates CDC6 [SIGNOR, SPIKE; PMID 10339564, 9889196]
10. E2F1 (Transcription factor E2F1) activates CDC6 [ACSN, SPIKE; PMID 10766737, 18319725]
11. E2F2 (Transcription factor E2F2) activates CDC6 [ACSN, SPIKE, Wang; PMID 10766737, 18319725]
12. E2F4 (Transcription factor E2F4) inhibits CDC6 [ACSN, SPIKE; PMID 10766737, 18319725]
13. E2F6 (Transcription factor E2F6) inhibits CDC6 [ACSN, SPIKE; PMID 15574595, 18319725]
14. MYC (Myc proto-oncogene protein) activates CDC6 [DIP, HPRD, SPIKE; PMID 10899308, 17093053]
15. ANAPC1+ANAPC10+ANAPC11+ANAPC13+ANAPC2+ANAPC4+ANAPC5+ANAPC7+CDC16+CDC23+CDC26+CDC27 complex activates CDC6 [SIGNOR; PMID 10995389]
16. E2F7 (Transcription factor E2F7) inhibits CDC6 [ACSN, Wang; PMID 14633988]
17. GMNN (Geminin) inhibits CDC6 [SPIKE; PMID 15380092]
18. PLK1 (Serine/threonine-protein kinase PLK1) activates CDC6 [IntAct, PhosphoSite, REACH, RLIMS-P, SIGNOR, iPTMnet; PMID 21041660]
19. PSKH1 (Serine/threonine-protein kinase H1) acts on CDC6 [HPRD, PhosphoPoint; PMID 9889196]
20. ZBTB16 (Zinc finger and BTB domain-containing protein 16) acts on CDC6 [SPIKE; PMID 18504436]
21. Signalling regulators without a cited paper, each activates CDC6: CASP3, RYBP, TFDP1, TFDP2, TP53, YY1 [Wang]
22. AR (Androgen receptor) induces transcription of CDC6 [DoRothEA-A, ExTRI, HTRIdb, TFactS, TRRUST, DoRothEA confidence A; PMID 18541154, 19520769, 20610535, 24583551]
23. E2F1 (Transcription factor E2F1) induces transcription of CDC6 [ARACNe-GTEx, ExTRI, GEREDB, KEGG, KEGG-MEDICUS, NTNU.Curated, TFactS, TRRUST, DoRothEA confidence A; PMID 11799067, 12411495, 18541154, 19633359]
24. E2F4 (Transcription factor E2F4) induces transcription of CDC6 [DoRothEA-A, ENCODE-proximal, HTRI, HTRIdb, PAZAR, RegNetwork, TFactS, TRED, DoRothEA confidence A; PMID 11799067, 17531812, 17671431]
25. E2F3 (Transcription factor E2F3) induces transcription of CDC6 [ExTRI, NTNU.Curated, TFactS, TRRUST, DoRothEA confidence A; PMID 12411495, 18541154]
26. ARID3A (AT-rich interactive domain-containing protein 3A) induces transcription of CDC6 [TRRUST, DoRothEA confidence D; PMID 23659165]
27. CTNNB1 (Catenin beta-1) induces transcription of CDC6 [TFactS; PMID 16132617]
28. E2F2 (Transcription factor E2F2) induces transcription of CDC6 [ARACNe-GTEx, ExTRI, NTNU.Curated, TFactS, DoRothEA confidence A; PMID 12411495]
29. ESR1 (Estrogen receptor) regulates transcription of CDC6 [HTRIdb; PMID 18414489]
30. FOXM1 (Forkhead box protein M1) induces transcription of CDC6 [ARACNe-GTEx, ExTRI, NTNU.Curated, TRRUST, DoRothEA confidence A; PMID 24583551]
31. FOXP3 (Forkhead box protein P3) regulates transcription of CDC6 [HTRIdb; PMID 20554955]
32. GATA1 (Erythroid transcription factor) induces transcription of CDC6 [ExTRI, NTNU.Curated, TRRUST, DoRothEA confidence D; PMID 22871742]
33. HCFC1 (Host cell factor 1) induces transcription of CDC6 [GOA; PMID 23629655]
34. KMT2E (Histone reader KMT2E) induces transcription of CDC6 [GOA; PMID 23629655]
35. MSC (Musculin) represses transcription of CDC6 [TRRUST, DoRothEA confidence D; PMID 15213307]
36. MYC (Myc proto-oncogene protein) regulates transcription of CDC6 [HTRIdb; PMID 18414489]
37. POU2F1 (POU domain, class 2, transcription factor 1) induces transcription of CDC6 [ExTRI, NTNU.Curated; PMID 12006585]
38. RYBP (RING1 and YY1-binding protein) induces transcription of CDC6 [NTNU.Curated; PMID 12411495]
39. YBX1 (Y-box-binding protein 1) induces transcription of CDC6 [ExTRI, NTNU.Curated, PAZAR; PMID 20079629]
40. YY1 (Transcriptional repressor protein YY1) induces transcription of CDC6 [ExTRI, NTNU.Curated, TFactS, DoRothEA confidence D; PMID 12411495]
41. ZBTB16 (Zinc finger and BTB domain-containing protein 16) regulates transcription of CDC6 [PAZAR; PMID 18504436]
42. ZNF143 (Zinc finger protein 143) induces transcription of CDC6 [ExTRI, NTNU.Curated; PMID 20860770]
43. hsa-miR-26a-5p targets the mRNA of CDC6 [miRTarBase; PMID 27158389]
44. hsa-miR-675 targets the mRNA of CDC6 [miRTarBase; PMID 24532688]
45. Phosphorylation at Thr37 by PLK1 [PhosphoSite, REACH, RLIMS-P, SIGNOR; PMID 21041660]
46. Phosphorylation at Ser54 by CDK2 [HPRD, KEA, PhosphoSite, REACH, RLIMS-P, SIGNOR, Sparser, phosphoELM; PMID 10339564, 18691976, 20068231, 9889196, 17570479, 18053699, 29636547, 29760377, 30241373]; CCNA2 [SIGNOR; PMID 10339564, 9889196]
47. Phosphorylation at Ser74 by CDK2 [BEL-Large-Corpus, HPRD, KEA, PhosphoSite, RLIMS-P, SIGNOR, phosphoELM; PMID 10339564, 9889196, 17570479, 15212693, 23479742, 24216307]; CCNA2 [SIGNOR; PMID 10339564, 9889196]
48. Phosphorylation at Ser106 by CDK2 [BEL-Large-Corpus, HPRD, KEA, PhosphoSite, SIGNOR, phosphoELM; PMID 10339564]; CCNA2 [SIGNOR; PMID 10339564]
49. Binding partners, no direction known: CDKN1A [HPRD, Lit-BM-17, SPIKE; PMID 15232106, 25241761, 17145710]; CDKN2A [HPRD, Lit-BM-17, SPIKE; PMID 15232106, 17145710]; CDKN2A [HPRD, Lit-BM-17, SPIKE; PMID 15232106, 17145710]; CDT1 [HINT, HPRD, IntAct, Lit-BM-17, SPIKE; PMID 14672932, 18162579, 15232106, 17145710]; FZR1 [BioGRID, HINT, LMPID; PMID 10995389, 14701726, 21768287]; MCM10 [HPRD, Lit-BM-17, SPIKE; PMID 15232106, 17145710]; MCM2 [HPRD, Lit-BM-17, SPIKE; PMID 15232106, 17145710]; MCM3 [HPRD, Lit-BM-17, SPIKE; PMID 10464337, 15232106, 17145710]; MCM7 [HPRD, Lit-BM-17; PMID 10464337, 12614612, 23397142]; ORC1 [HINT, HPRD, Lit-BM-17, SPIKE, Wang; PMID 12912926, 9566895, 15232106, 17145710]; ORC2 [HPRD, Lit-BM-17, SPIKE, Wang; PMID 12614612, 15232106, 17145710]; ORC3 [HPRD, Lit-BM-17, SPIKE, Wang; PMID 15232106, 17145710]; ORC5 [HPRD, Lit-BM-17, SPIKE, Wang; PMID 15232106, 17145710]; ORC6 [HPRD, Lit-BM-17, SPIKE, Wang; PMID 15232106, 17145710]; RBP3 [KEGG]; RPS27A [HPRD, SPIKE; PMID 10995389, 17145710]

Intercellular roles and location: intracellular